enabled by SSK1 Scer
Organism: Saccharomyces cerevisiae S288C
Type: Gene Ontology causal activity model
Gene products: SSK1, SSK2, SSK22

Activities:
1. protein kinase activator activity, enabled by SSK1 [direct assay: PMID 9482735]
   occurs in: cytoplasm [PMID 14665464]
   part of: regulation of p38MAPK cascade (part of cellular hyperosmotic response; input SSK2) [PMID 9482735]; regulation of p38MAPK cascade (part of cellular hyperosmotic response) [PMID 9482735]
2. protein kinase activator activity, enabled by SSK1 [direct assay: PMID 9482735]
   occurs in: cytoplasm [PMID 14665464]
   part of: regulation of p38MAPK cascade (part of cellular hyperosmotic response; input SSK2; input SSK22) [PMID 18573873]